Ortholog: caffeine dehydrogenase subunit gamma
KEGG ortholog K21675
Symbol: cdhC
EC: 1.17.5.2

Reactions catalysed:
* Caffeine + Ubiquinone + H2O <=> 1,3,7-Trimethyluric acid + Ubiquinol (R07980)

Pathways:
* Caffeine metabolism (map00232)
* Microbial metabolism in diverse environments (map01120)

Functional classification:
* Enzymes > 1. Oxidoreductases > 1.17  Acting on CH or CH2 groups > 1.17.5  With a quinone or similar compound as acceptor > 1.17.5.2  caffeine dehydrogenase

Cross-references:
* COG: COG2080

References:
* Yu CL et al. A novel caffeine dehydrogenase in Pseudomonas sp. strain CBB1 oxidizes caffeine to trimethyluric acid. J Bacteriol 190:772-6 (2008) doi:10.1128/JB.01390-07
